Pantetheine (cpd00620) in ModelSEED biochemistry

formula C11H22N2O4S, charge 0, mass 278.0; SMILES CC(C)(CO)[C@@H](O)C(=O)NCCC(=O)NCCS; InChIKey ZNXZGRMVNNHPCA-VIFPVBQESA-N

Synonyms: (2R)-2,4-dihydroxy-3,3-dimethyl-N-{3-oxo-3-[(2-sulfanylethyl)amino]propyl}butanamide; (R)-Pantetheine; (R)-pantetheine; D-Pantetheine; Lactobacillus bulgaricus factor; pantotheine

KEGG C00831; MetaCyc CPD-511; ChEBI 16753; BiGG ptth

Formed in:
- H+ + N-Pantothenoylcysteine => CO2 + Pantetheine (rxn02129, EC 4.1.1.30)
- H+ + D-Pantothenoyl-L-cysteine => CO2 + Pantetheine (rxn20504, EC 4.1.1.30)
- GSH + Pantethine => Oxidized glutathione + Pantetheine (rxn38698)
- H2O + Phosphopantetheine => Phosphate + Pantetheine (rxn40478)
- OA-6129 A => Pantetheine + C20821 (rxn40479)
Consumed in:
- ATP + Pantetheine <=> ADP + H+ + Phosphopantetheine (rxn02128, EC 2.7.1.33, 2.7.1.34)
- H2O + Pantetheine <=> PAN + Cysteamine (rxn02130, EC 3.5.1.92)